SynGO synapse annotation of Dab1
GO-CAM causal activity model. Organism: Mus musculus.
Rationale: Figures 2-4: 3D structures of spines of 8-week-old WT, Reelin-OE (overexpressing) and Dab1-cKO GFP/DAB-labeled granule cells were reconstructed with FIB/SEM microscopy. Reelin and Dab1 both altered newborn granule cells dendritic spine morphology. Authors conclude from these analyses that "This proves that spines are more irregularly shaped in 8-9 weeks Reelin-OE and Dab1-cKO neurons, and suggests that spine structural maturation is affected by the Reelin signaling. Synapse sphericity was smaller in Reelin-OE mice at 8-9 weeks, indicating greater complexity (Fig.4d).". Experimental description: M&M: "Conditional knockout Dab1 mice (Dab1-cKO) (Pramatarova et al. 2008) and Reelin-overexpressing (Reelin-OE, gamma strain) (Pujadas et al. 2010) mice were maintained on a C57BL/6 J background. "

Annotated activities:
1. activity of Dab1 [electron microscopy, knockout: PMID 27624722]
   part of: regulation of synapse maturation [PMID 27624722]

Gene products: Dab1